Organism: Homo sapiens
Location: Membrane; Multi-pass membrane protein (Potential)
General function: Involved in chloride channel activity
Specific function: May act as a calcium-activated chloride channel
Domains: DUF590 (PF04547)

Associated metabolites:
Calcium; Chloride ion

References:
PMID 19159218, PMID 15489334, PMID 16541075, PMID 17974005, PMID 18724360, PMID 15067359

Protein: Anoctamin-6 (gene ANO6, UniProt Q4KMQ2, HMDBP07444, locus 12q12); also called Transmembrane protein 16F